MNXR110937: acyl-CoA:malonyl-CoA C-acyltransferase (decarboxylating, oxoacyl-reducing, thioester-hydrolysing and cyclizing)

Reaction: acetyl-CoA + 3 malonyl-CoA + 3 H(+) + NADPH = 3 CO2 + 6-methylsalicylate + NADP(+) + 4 CoA + H2O
Mass and charge balanced.
EC numbers: 2.3.1.165 (6-methylsalicylic acid synthase)

The same reaction in each source database:
- KEGG R07253 (acyl-CoA:malonyl-CoA C-acyltransferase (decarboxylating, oxoacyl-reducing, thioester-hydrolysing and cyclizing)): Acetyl-CoA + 3 Malonyl-CoA + NADPH + H+ <=> 6-Methylsalicylate + 4 CoA + 3 CO2 + NADP+ + H2O
- MetaCyc 2.3.1.165-RXN: acetyl-CoA + 3 malonyl-CoA + NADPH + 3 H+ => 6-methylsalicylate + 4 coenzyme A + 3 CO2 + NADP+ + H2O
- Rhea 12240: 3 malonyl-CoA + acetyl-CoA + NADPH + 3 H(+) = 6-methylsalicylate + 3 CO2 + NADP(+) + 4 CoA + H2O
- ModelSEED rxn07218 (acyl-CoA:malonyl-CoA C-acyltransferase (decarboxylating, oxoacyl-reducing, thioester-hydrolysing and cyclizing); 6-methylsalicylic acid synthase; 6-methylsalicylic-acid synthase; MSAS; R07253): NADPH + Acetyl-CoA + 3 H+ + 3 Malonyl-CoA = H2O + NADP + 4 CoA + 3 CO2 + 6-Methylsalicylate
